Organism: Oryza sativa

Steps in order:

1. L-serine->ethanolamine+CO2
Reaction: L-Ser -> ETA + CO2
Location: cytosol
Enzyme or catalyst: Serine decarboxylase, carboxy-lyase activity (EC 4.1.1)
conversion of L-serine to ethanolamine catalyzed by serine decarboxylase
Where:
  L-Ser = L-serine zwitterion
  ETA = ethanolaminium(1+)
  Serine decarboxylase = any of Serine decarboxylase (LOC_Os04g04640), Serine decarboxylase (Os10g0105700), Serine decarboxylase (SDC1)
Next: step 2

2. ethanolamine+ATP->phosphoryl-ethanolamine+ADP
Reaction: ETA + ATP -> PETA + ADP
Location: cytosol
Enzyme or catalyst: Ethanolamine kinase, ethanolamine kinase activity (EC 2.7.1.82)
conversion of ethanolamine to phosphoryl-ethanolamine catalyzed by ethanolamine kinase
Where:
  PETA = O-phosphoethanolamine
  Ethanolamine kinase = any of Ethanolamine kinase (Os05g0535400), Ethanolamine kinase (Os01g0717000), Ethanolamine kinase (Os01g0183000), Ethanolamine kinase (Os09g0438400)
Next: step 3

3. phosphoryl-ethanolamine+SAM->N-methylethanolamine phosphate+SAH
Reaction: PETA + AdoMet -> N-methylethanolamine phosphate + AdoHcy
Location: cytosol
Enzyme or catalyst: Phosphoethanolamine N-methyltransferase, phosphoethanolamine N-methyltransferase activity (EC 2.1.1.103)
conversion of phosphoryl-ethanolamine to N-methylethanolamine phosphate catalyzed by phosphoethanolamine N-methyltransferase
Where:
  AdoMet = S-adenosyl-L-methionine zwitterion
  AdoHcy = S-adenosyl-L-homocysteine zwitterion
  Phosphoethanolamine N-methyltransferase = any of Phosphoethanolamine N-methyltransferase (LOC4339516), Phosphoethanolamine N-methyltransferase (Os01g0695100)
Next: step 4

4. N-methylethanolamine phosphate+SAM->N-dimethylethanolamine phosphate+SAH
Reaction: N-methylethanolamine phosphate + AdoMet -> N,N-dimethylethanolamine phosphate + AdoHcy
Location: cytosol
Enzyme or catalyst: Phosphoethanolamine N-methyltransferase, phosphoethanolamine N-methyltransferase activity (EC 2.1.1.103)
conversion of N-methylethanolamine phosphate to N-dimethylethanolamine phosphate catalyzed by phosphoethanolamine N-methyltransferase
Next: step 5

5. N-dimethylethanolamine phosphate+SAM->phosphoryl-choline+SAH
Reaction: N,N-dimethylethanolamine phosphate + AdoMet -> ChoP + AdoHcy
Location: cytosol
Enzyme or catalyst: Phosphoethanolamine N-methyltransferase, phosphoethanolamine N-methyltransferase activity (EC 2.1.1.103)
conversion of N-dimethylethanolamine phosphate to phosphoryl-choline catalyzed ny N-phosphoethanolamine N-methyltransferase
Where:
  ChoP = phosphocholine
Next: step 6

6. phosphoryl-choline+H2O->choline+phosphate
Reaction: ChoP + H2O -> Cho + Pi
Location: cytosol
conversion of phosphoryl-choline to choline catalyzed byphosphocholine phosphatase
Where:
  Cho = choline

Genes (9): LOC4339516, LOC_Os04g04640, Os01g0183000, Os01g0695100, Os01g0717000, Os05g0535400, Os09g0438400, Os10g0105700, SDC1

Pathway: Choline biosynthesis I
Plant Reactome R-OSA-1119556; GO: choline biosynthetic process (GO:0042425)

Part of: Fatty acid and lipid metabolism

Choline acts as a precursor for an osmoprotectant glycine betaine and membrane lipid (phosphatidyl serine) (McNeil et al. 2001; Waditee et al. 2007) Metabolic engineering of Choline biosynthesis in plants may improve resistance to osmotic stresses (drought and salinity) and their nutritional value. Methylation of phosphoethanolamine, catalyzed by the cytosolic enzyme phosphoethanolamine N-methyltransferase (PEAMT). PEAMT also mediates the next two methylations leading to phosphocholine synthesis, followed by dephosphorylation to free Choline.
Data source: RiceCyc
PMID: 12232019, 11481443, 17884813, 25966764